ASB10: innate immunity interactions
Curated in InnateDB. Organism: Homo sapiens.

Complex of 7 interactors (physical association). anti tag coimmunoprecipitation, epithelial cell, embryonic kidney cell line, PMID 22174154